Curated chemical-gene interactions, Comparative Toxicogenomics Database
Organism: Homo sapiens

The compound results in decreased activity of protein:
- AGTRAP (PMID 24454499)

Interactions in context:
- the compound binds to and results in increased activity of PPARA protein (PMID 24454499)
- the compound binds to and results in increased activity of PPARG protein (PMID 24454499)

Compound: gnetin C (MeSH C575740)
